Organism: Homo sapiens
General function: Involved in zinc ion binding

Associated metabolites
Zinc

Gene Ontology
Component: intracellular; cell part
Function: cation binding; zinc ion binding; transition metal ion binding; binding; metal ion binding; ion binding

References
PMID 14702039, PMID 15489334, PMID 19608861, PMID 18669648, PMID 19690332, PMID 15302935, PMID 17081983, PMID 17924679, PMID 19413330, PMID 16964243, PMID 11347906, PMID 17287340, PMID 15057823, PMID 16083285, PMID 19007248

Protein: Zinc finger protein 828 (gene ZNF828, UniProt Q96JM3, HMDBP10925, locus 13q34)